DCLK1 (Homo sapiens): relations recorded in Comparative Toxicogenomics Database
Pathway Commons computed the links between genes from records about chemicals. Many just mean that two genes share a chemical or a treatment in the cited papers.

DCLK1 has its expression controlled by NOG [PMID 27188386]; TP53 [PMID 15016801].
DCLK1 is affected by 17beta-estradiol [PMID 19619570, 20106945]; 2,3,7,8-tetrachlorodibenzodioxine [PMID 15328365, 19619570, 20106945, 23994337, 26159488]; 2-methylcholine [PMID 21179406]; 5-aza-2'-deoxycytidine [PMID 17145863]; 5-fluorouracil; Aflatoxin B2 alpha [PMID 30157460]; Arsenic Trioxide [PMID 29633893]; CGP 52608 [PMID 28238834]; Enterolactone [PMID 19167446]; FR900359 [PMID 37730182]; N(alpha)-methyl-L-tryptophan [PMID 31054353]; N-methyl-4-phenylpyridinium [PMID 24810058]; Resveratrol [PMID 19167446, 23557933]; Zinc deficiency [PMID 18593933]; aflatoxin B1 [PMID 20106945, 22100608, 27153756]; aldehyde [PMID 25014914]; amosite asbestos [PMID 29626692]; amphotericin B [PMID 28534445]; benzo[a]pyrene [PMID 20106945, 21839799, 27901495, 30157460]; bis(2-ethylhexyl) phthalate [PMID 31163220]; bisphenol A [PMID 27685785, 30245210]; bosentan [PMID 29761207]; butanal [PMID 26079696]; coumestrol [PMID 19167446]; crocidolite asbestos [PMID 25351596, 29626692].
DCLK1 is affected by cyclosporin A [PMID 20106945]; dexamethasone [PMID 25047013]; dorsomorphin [PMID 27188386]; doxorubicin [PMID 29803840, 30031762]; endosulfan [PMID 26159488]; entinostat [PMID 26272509, 27188386]; formaldehyde [PMID 28937961]; ivermectin [PMID 32959892]; lead(0) [PMID 28903495]; methylmercury chloride [PMID 23179753, 26272509, 27188386, 28001369]; nickel atom [PMID 24768652]; panobinostat [PMID 26272509, 27188386]; paracetamol [PMID 29067470]; pentanal [PMID 26079696]; perfluorononanoic acid [PMID 32588087]; perfluorooctane-1-sulfonic acid [PMID 32588087]; perfluorooctanoic acid [PMID 32588087]; poly(ethylene glycol) [PMID 24888373]; propanal [PMID 26079696]; silicon dioxide [PMID 25895662]; sodium arsenite [PMID 29301061, 34032870]; trichostatin A [PMID 24935251]; urethane [PMID 28818685]; valproic acid [PMID 23179753, 24383497, 24935251, 25192806, 26272509, 27188386 and 2 more]; vorinostat [PMID 27188386].
DCLK1 is in a complex with RORA.